Reaction: iodide + 3'-iodo-L-thyronine + Acceptor = a reduced two electron carrier + 3',5'-diiodo-L-thyronine
Not balanced or not checked.
Compounds:
- iodide (MNXM1371248; chebi:16382), I, charge -1, SMILES [I-]
- 3'-iodo-L-thyronine (MNXM1371319; chebi:232695), C15H14INO4, charge 0, SMILES [NH3+][C@@H](CC1=CC=C(OC2=CC=C(O)C(I)=C2)C=C1)C(=O)[O-]
- Acceptor (MNXM8975; keggC:C00028)
- a reduced two electron carrier (MNXM36; metacycM:Donor-H2), H4*, charge 0, SMILES [H][*]([H])([H])[H]
- 3',5'-diiodo-L-thyronine (MNXM741807; chebi:195762), C15H13I2NO4, charge 0, SMILES [NH3+][C@@H](CC1=CC=C(OC2=CC(I)=C(O)C(I)=C2)C=C1)C(=O)[O-]

The same reaction in each source database:
- MetaCyc: 3',5'-diiodothyronine + a reduced two electron carrier => 3'-monoiodothyronine + an oxidized electron carrier + iodide + H+
- ModelSEED: 3',5'-diiodo-L-thyronine + Donor-H2 = H+ + I- + Acceptor + 3'-T1

Names: 3',5'-diiodothyronine 5'-deiodinase; RXN-12037.c; RXN-12037.e; RXN-12037.r; thyroxine 5'-deiodinase
EC numbers: 1.21.99.4 (thyroxine 5'-deiodinase); 1.97.1.10 (Transferred entry: 1.21.99.4)
Source identifiers: MetaCyc RXN-12037, ModelSEED rxn22336, ModelSEED rxn22337, ModelSEED rxn22338
MetaNetX MNXR117305
